MNXR145720: Maltose trehalose isomerase

Reaction: D-maltose (MNXM1106000) = alpha,alpha-trehalose (MNXM1364185)
Mass and charge balanced.
Compounds:
- D-maltose (MNXM1106000; chebi:17306), C12H22O11, charge 0, SMILES OC[C@H]1O[C@H](O[C@H]2[C@H](O)[C@@H](O)C(O)O[C@@H]2CO)[C@H](O)[C@@H](O)[C@@H]1O
- alpha,alpha-trehalose (MNXM1364185; chebi:16551), C12H22O11, charge 0, SMILES OC[C@H]1O[C@H](O[C@H]2O[C@H](CO)[C@@H](O)[C@H](O)[C@H]2O)[C@H](O)[C@@H](O)[C@@H]1O
EC numbers: 5.4.99.16 (maltose alpha-D-glucosyltransferase)

The same reaction in each source database:
- BiGG MTI (Maltose trehalose isomerase): Maltose C12H22O11 = Trehalose
- KEGG R01557 (maltose alpha-D-glucosylmutase): Maltose <=> alpha,alpha-Trehalose
- KEGG R06218: Maltose <=> Trehalose
- Rhea 15145: D-maltose = alpha,alpha-trehalose
- ModelSEED rxn01134 (Maltose alpha-D-glucosylmutase; R01557; maltose alpha-D-glucosylmutase; maltose alpha-D-glucosyltransferase; maltose glucosylmutase; maltose trehalose isomerase; trehalose synthase): Maltose = TRHL
- ModelSEED rxn15226 (Maltose alpha-D-glucosylmutase; R01557; maltose alpha-D-glucosylmutase; maltose alpha-D-glucosyltransferase; maltose glucosylmutase; maltose trehalose isomerase; trehalose synthase): Maltose = TRHL
